Proposed model whereby miR-100-3p inhibits hMSC adipogenesis via targeting PIK3R via the PI3K/AKT signaling pathway
miR-100-3p inhibits the adipogenic differentiation of hMSCs by targeting PIK3R1 via the PI3K/AKT signaling pathway. Tao Wang, et al. Aging (Albany NY). 2020 Dec 31;12(24):25090-25100. PMC7803504, F7

A proposed model whereby miR-100-3p inhibits hMSC adipogenesis via targeting PIK3R via the PI3K/AKT signaling pathway.

Automatic matches of the figure's words to Homo sapiens gene names (unchecked): PIK3R3, PIK3R4, PIK3R5, PIK3R6, PIK3R1, PIK3R2, SCPEP1, AKT1, AKT2, AKT3, CUX1, SART3, PIK3CA, PIK3CB, PIK3CD, PIK3CG
